Extracellular vesicles in the development of organ‐specific metastasis
Extracellular vesicles in the development of organ‐specific metastasis. Fumihiko Urabe, et al. J Extracell Vesicles. 2021 Jul;10(9):e12125. PMC8287318, F2

Schematic representation of the role of extracellular vesicles and tumour‐secreted factors in establishing pre‐metastatic niche and osteolytic/osteoblastic metastatic outgrowth in the bone. Primary tumour‐derived molecular components including tumour‐derived secreted factors and EVs play important roles in the modulation of the bone microenvironment, thus promoting metastasis. Prior to the arrival of tumour cells in the bone, EVs can facilitate the establishment of a pre‐metastatic niche in the bone via mechanisms such as the transfer of MET to BMDCs. (a) On establishing a foothold in the bone marrow niche, the osteolytic cancer cells (e.g. from breast cancer) secrete growth factors and cytokines that act on osteoclasts and osteoblasts in the bone microenvironment, such as PTHrP, VEGF, IL‐1, IL‐6, PGE2, TNF‐α, ET‐1 and BMPs. These factors increase the production of M‐CSF and RANKL, an osteoclast differentiating factor, while decreasing OPG (an osteoclastogenesis inhibitory factor) secretion from osteoblasts. The up‐regulated RANKL binds to its receptor RANK on the pre‐osteoclast surface and promotes the maturation of osteoclast precursors into functional osteoclasts and thus, osteolytic activation. Tumour cells also secrete osteolytic factors, most of which act via osteoblast RANKL, that further stimulate osteoclastic bone resorption. Bone resorption causes the release of PDGFs, BMPs, TGF‐β, IGF‐1 and calcium ions that in turn promote cancer cell proliferation, enable continued expression of osteoclast initiating factors and eventually perpetuate a cycle of osteolytic macrometastatic outgrowth. (b) Osteoblastic cancer cells (e.g. from prostate cancer) that have migrated to the bone, adapt to and modify the surrounding microenvironment by secreting osteoblast‐promoting molecules which increase osteoblast differentiation and proliferation including uPA, TGF‐β, VEGF, BMPs, TNF‐α, IGF‐1, Wnt1, WNT3A, ET‐1, PTHrP and adrenomedullin. Activation of the Wnt pathway and the decreased expression of the Wnt antagonist DKK‐1 stimulates osteoblast activity. In turn, enhanced osteoblast activity drives tumour progression by releasing IGF‐1, IL‐6 and IL‐8. Osteoclast activity is also activated in a predominantly osteoblastic lesion through osteoblast‐mediated osteoclastogenesis governed by the increased osteoblastic expression of RANKL and M‐CSF. Accelerated bone matrix degradation promotes the release of growth factors that further enrich the local milieu. Abbreviations: VCAM1, Vascular Cell Adhesion Molecule 1; CXCL12, CXC chemokine ligand 12; PTHrP, Parathyroid hormone‐related protein; PGE2, Prostaglandin E2; ET‐1, Endothelin‐1; BMPs, Bone Morphogenetic Proteins; M‐CSF, Macrophage colony‐stimulating factor; OPG, Osteoprotegerin; PDGF, Platelet‐Derived Growth Factor; IGF‐1, Insulin‐like growth factor 1; uPA, urokinase‐type Plasminogen Activator; and Wnt1, Wingless‐type MMTV integration site 1

Automatic matches of the figure's words to Mus musculus gene names (unchecked): Cxcl12, Vcam1, Dkk1
